Organism: Homo sapiens

Receptors in cell-cell communication lists:
- TEK (Angiopoietin-1 receptor): listed by Kirouac 2010 (via LIANA), NicheNet v2, OmniPath ligrecextra

Ligand: ANGPTL6
Protein name: Angiopoietin-related protein 6